Clancy-Rudy Markovian Model of Ion Channels 2001 (CellML model, repository ModelEngineering/ExplorerSB)

Publication: PMID 11334834, PMID 10318671, PMID 10777735, PMID 9349389, PMID 7788872

This CellML model represents the IKrR56Q mutant epicardial cell. For more details on the curation status of this model please see this separate notes document.
ABSTRACT: BACKGROUND: A variety of mutations in HERG, the major subunit of the rapidly activating component of the cardiac delayed rectifier I(Kr), have been found to underlie the congenital Long-QT syndrome, LQT2. LQT2 may give rise to severe arrhythmogenic phenotypes leading to sudden cardiac death. OBJECTIVE: We attempt to elucidate the mechanisms by which heterogeneous LQT2 genotypes can lead to prolongation of the action potential duration (APD) and consequently the QT interval on the ECG. METHODS: We develop Markovian models of wild-type (WT) and mutant I(Kr) channels and incorporate these models into a comprehensive model of the cardiac ventricular cell. RESULTS: Using this virtual transgenic cell model, we describe the effects of HERG mutations on the cardiac ventricular action potential (AP) and provide insight into the mechanism by which each defect results in a net loss of repolarizing current and prolongation of APD. CONCLUSIONS: This study demonstrates which mutations can prolong APD sufficiently to generate early afterdepolarizations (EADs), which may trigger life-threatening arrhythmias. The severity of the phenotype is shown to depend on the specific kinetic changes and how they affect I(Kr) during the time course of the action potential. Clarifying how defects in HERG can lead to impaired cellular electrophysiology can improve our understanding of the link between channel structure and cellular function.
The original paper reference is cited below:
Cellular consequences of HERG mutations in the long QT syndrome: precursors to sudden cardiac death, Colleen E. Clancy and Yoram Rudy, 2001, Cardiovascular Research, 50, 301-313. PubMed ID: 11334834

Component membrane
  values: V = -90 millivolt, R = 8314 joule per kilomole kelvin, T = 310 kelvin, F = 96485 coulomb per mole, Cm = 0.001 microF, stim_start = 3 second, stim_end = 9 second, stim_period = 1, stim_duration = 0.002 second, stim_amplitude = -25.5 microA per microF
  I_st = {stim_amplitude if time >= stim_start and time <= stim_end and time - stim_start - floor((time - stim_start) / stim_period) * stim_period <= stim_duration; otherwise 0}
  d(V)/dtime = (-1) / Cm * (i_Na + i_Ca_L + i_Ca_T + i_Kr + i_Ks + i_K_Na + i_K_ATP + i_to + i_K1 + i_Kp + i_NaCa + i_p_Ca + i_Na_b + i_Ca_b + i_NaK + i_ns_Ca + I_st)
  dVdt = (-1) / Cm * (i_Na + i_Ca_L + i_Ca_T + i_Kr + i_Ks + i_K_Na + i_K_ATP + i_to + i_K1 + i_Kp + i_NaCa + i_p_Ca + i_Na_b + i_Ca_b + i_NaK + i_ns_Ca + I_st)
Component fast_sodium_current
  values: g_Na = 18.5 milliS per microF
  i_Na = g_Na * P_O_Na * (V - E_Na)
  E_Na = R * T / F * ln(Nao / Nai)
Component Na_channel_states
  values: P_O_Na = 1.78e-06, P_C1 = 0.0001119, P_C2 = 0.0071021, P_C3 = 0.829407, P_IF = 0.101998, P_IS = 0.0613826
  d(P_C3)/dtime = beta_11 * P_C2 - alpha_11 * P_C3
  d(P_C2)/dtime = (-(beta_11 + alpha_12)) * P_C2 + alpha_11 * P_C3 + beta_12 * P_C1
  d(P_C1)/dtime = (-(beta_12 + alpha_13 + beta_3)) * P_C1 + alpha_12 * P_C2 + beta_13 * P_O_Na + alpha_3 * P_IF
  d(P_O_Na)/dtime = (-(alpha_2 + beta_13)) * P_O_Na + beta_2 * P_IF + alpha_13 * P_C1
  d(P_IF)/dtime = (-(beta_2 + alpha_3 + alpha_4)) * P_IF + beta_3 * P_C1 + beta_4 * P_IS + alpha_2 * P_O_Na
  d(P_IS)/dtime = alpha_4 * P_IF - beta_4 * P_IS
  alpha_11 = 3802 / (0.1027 * exp((-V) / 17) + 0.2 * exp((-V) / 150))
  alpha_12 = 3802 / (0.1027 * exp((-V) / 15) + 0.23 * exp((-V) / 150))
  alpha_13 = 3802 / (0.1027 * exp((-V) / 12) + 0.25 * exp((-V) / 150))
  beta_11 = 191.7 * exp((-V) / 20.3)
  beta_12 = 200 * exp((-(V - 5)) / 20.3)
  beta_13 = 220 * exp((-(V - 10)) / 20.3)
  alpha_2 = 9178 * exp(V / 29.68)
  beta_2 = alpha_13 * alpha_2 * alpha_3 / (beta_13 * beta_3)
  alpha_3 = 3.7933e-07 * exp((-V) / 5.2)
  beta_3 = 8.4 + 0.02 * V
  alpha_4 = alpha_2 / 100
  beta_4 = alpha_3
Component L_type_Ca_channel
  values: gamma_Nai = 0.75, gamma_Nao = 0.75, gamma_Ki = 0.75, gamma_Ko = 0.75, P_Ca = 0.00054 cm per second, P_Na = 6.75e-07 cm per second, P_K = 1.93e-07 cm per second, gamma_Cai = 1, gamma_Cao = 0.341
  I_CaCa = P_Ca * 2^2 * V * F^2 / (R * T) * (gamma_Cai * Cai * exp(2 * V * F / (R * T)) - gamma_Cao * Cao) / (exp(2 * V * F / (R * T)) - 1)
  I_CaNa = P_Na * 1^2 * V * F^2 / (R * T) * (gamma_Nai * Nai * exp(1 * V * F / (R * T)) - gamma_Nao * Nao) / (exp(1 * V * F / (R * T)) - 1)
  I_CaK = P_K * 1^2 * V * F^2 / (R * T) * (gamma_Ki * Ki * exp(1 * V * F / (R * T)) - gamma_Ko * Ko) / (exp(1 * V * F / (R * T)) - 1)
  i_CaCa = d * f * f_Ca * I_CaCa
  i_CaNa = d * f * f_Ca * I_CaNa
  i_CaK = d * f * f_Ca * I_CaK
  i_Ca_L = i_CaCa + i_CaK + i_CaNa
Component L_type_Ca_channel_d_gate
  values: d = 3.21062e-06
  E0_d = V + 10
  d_infinity = 1 / (1 + exp((-E0_d) / 6.24))
  tau_d = {0.001 / (0.035 * 6.24) if abs(E0_d) < 1e-05; otherwise 0.001 * d_infinity * (1 - exp((-E0_d) / 6.24)) / (0.035 * E0_d)}
  alpha_d = d_infinity / tau_d
  beta_d = (1 - d_infinity) / tau_d
  d(d)/dtime = alpha_d * (1 - d) - beta_d * d
Component L_type_Ca_channel_f_gate
  values: f = 0.999837
  f_infinity = 1 / (1 + exp((V + 32) / 8)) + 0.6 / (1 + exp((50 - V) / 20))
  tau_f = 0.001 / (0.0197 * exp(-(0.0337 * (V + 10))^2) + 0.02)
  alpha_f = f_infinity / tau_f
  beta_f = (1 - f_infinity) / tau_f
  d(f)/dtime = alpha_f * (1 - f) - beta_f * f
Component L_type_Ca_channel_f_Ca_gate
  values: Km_Ca = 0.0006 millimolar
  f_Ca = 1 / (1 + Cai / Km_Ca)
Component T_type_Ca_channel
  values: g_CaT = 0.05 milliS per microF
  i_Ca_T = g_CaT * b * b * g * (V - E_Ca)
Component T_type_Ca_channel_b_gate
  values: b = 0.000970231
  b_inf = 1 / (1 + exp((-(V + 14)) / 10.8))
  tau_b = 0.0037 + 0.0061 / (1 + exp((V + 25) / 4.5))
  d(b)/dtime = (b_inf - b) / tau_b
Component T_type_Ca_channel_g_gate
  values: g = 0.994305
  g_inf = 1 / (1 + exp((V + 60) / 5.6))
  tau_g = {(-0.000875) * V + 0.012 if V <= 0; otherwise 0.012}
  d(g)/dtime = (g_inf - g) / tau_g
Component rapid_delayed_rectifier_potassium_current
  i_Kr = g_Kr * P_O * (V - E_Kr)
  g_Kr = 0.0135 * Ko^0.59
  E_Kr = R * T / F * ln(Ko / Ki)
Component Kr_channel_states
  values: P_O = 1e-06, P_C1 = 1e-06, P_C2 = 1e-06, P_C3 = 1e-06, P_I = 1e-06, alpha_in = 2172 per second, beta_in = 1077 per second
  d(P_C3)/dtime = beta * P_C2 - alpha * P_C3
  d(P_C2)/dtime = (-(beta + alpha_in)) * P_C2 + alpha * P_C3 + beta_in * P_C1
  d(P_C1)/dtime = (-(beta_in + alpha_alpha + alpha_alpha)) * P_C1 + alpha_in * P_C2 + beta_beta * P_O + mu * P_I
  d(P_O)/dtime = (-(beta_beta + beta_i)) * P_O + alpha_alpha * P_C1 + alpha_i * P_I
  d(P_I)/dtime = (-(mu + alpha_i)) * P_I + alpha_alpha * P_C1 + beta_i * P_O
  alpha = 55.5 * exp(0.0554715 * (V - 12))
  beta = 2.357 * exp((-0.036588) * V) * 10.5
  alpha_alpha = 65.5 * exp(0.0554715 * (V - 36))
  beta_beta = 2.9357 * exp((-0.02158) * V) * 6.3
  alpha_i = 439 * exp((-0.02352) * (V + 25)) * 4.5 / Ko
  beta_i = 656 * exp(0.000942 * V) * (4.5 / Ko)^0.3
  mu = alpha_i * beta_beta * alpha_alpha / (alpha_alpha * beta_i)
Component slow_delayed_rectifier_potassium_current
  values: PNaK = 0.01833
  E_Ks = R * T / F * ln((Ko + PNaK * Nao) / (Ki + PNaK * Nai))
  g_Ks = 0.433 * (1 + 0.6 / (1 + (3.8e-05 / Cai)^1.4))
  i_Ks = g_Ks * xs1 * xs2 * (V - E_Ks)
Component slow_delayed_rectifier_potassium_current_xs1_gate
  values: xs1 = 0.00445683
  xs1_infinity = 1 / (1 + exp((-(V - 1.5)) / 16.7))
  tau_xs1 = 0.001 / (7.19e-05 * (V + 30) / (1 - exp((-0.148) * (V + 30))) + 0.000131 * (V + 30) / (exp(0.0687 * (V + 30)) - 1))
  d(xs1)/dtime = (xs1_infinity - xs1) / tau_xs1
Component slow_delayed_rectifier_potassium_current_xs2_gate
  values: xs2 = 0.00445683
  xs2_infinity = 1 / (1 + exp((-(V - 1.5)) / 16.7))
  tau_xs2 = 4 * 0.001 / (7.19e-05 * (V + 30) / (1 - exp((-0.148) * (V + 30))) + 0.000131 * (V + 30) / (exp(0.0687 * (V + 30)) - 1))
  d(xs2)/dtime = (xs2_infinity - xs2) / tau_xs2
Component time_independent_potassium_current
  g_K1 = 0.75 * sqrt(Ko / 5.4)
  E_K = R * T / F * ln(Ko / Ki)
  i_K1 = g_K1 * K1_infinity * (V - E_K)
Component time_independent_potassium_current_K1_gate
  alpha_K1 = 1020 / (1 + exp(0.2385 * (V - E_K - 59.215)))
  beta_K1 = 1000 * (0.49124 * exp(0.08032 * (V - E_K + 5.476)) + exp(0.06175 * (V - E_K - 594.31))) / (1 + exp((-0.5143) * (V - E_K + 4.753)))
  K1_infinity = alpha_K1 / (alpha_K1 + beta_K1)
Component plateau_potassium_current
  values: g_Kp = 0.00552 milliS per microF
  Kp = 1 / (1 + exp((7.488 - V) / 5.98))
  i_Kp = g_Kp * Kp * (V - E_K)
Component sodium_activated_potassium_current
  values: nKNa = 2.8, kdKNa = 66 millimolar
  g_K_Na = 0 * 0.12848
  pona = 0.85 / (1 + (kdKNa / Nai)^nKNa)
  pov = 0.8 - 0.65 / (1 + exp((V + 125) / 15))
  i_K_Na = g_K_Na * pona * pov * (V - E_K)
Component ATP_sensitive_potassium_current
  values: i_K_ATP_on = 1, nATP = 0.24, nicholsarea = 5e-05, ATPi = 3 millimolar, hATP = 2, kATP = 0.00025 millimolar
  g_K_ATP = i_K_ATP_on * 0.000193 / nicholsarea
  pATP = 1 / (1 + (ATPi / kATP)^hATP)
  GKbaraATP = g_K_ATP * pATP * (Ko / 4)^nATP
  i_K_ATP = GKbaraATP * (V - E_K)
Component transient_outward_current
  g_to = 0 * 0.5
  rvdv = exp(V / 100)
  i_to = g_to * zdv^3 * ydv * rvdv * (V - E_K)
Component transient_outward_current_zdv_gate
  values: zdv = 0.5
  alpha_zdv = 10000 * exp((V - 40) / 25) / (1 + exp((V - 40) / 25))
  beta_zdv = 10000 * exp((-(V + 90)) / 25) / (1 + exp((-(V + 90)) / 25))
  tau_zdv = 1 / (alpha_zdv + beta_zdv)
  zdv_ss = alpha_zdv / (alpha_zdv + beta_zdv)
  d(zdv)/dtime = (zdv_ss - zdv) / tau_zdv
Component transient_outward_current_ydv_gate
  values: ydv = 0.5
  alpha_ydv = 15 / (1 + exp((V + 60) / 5))
  beta_ydv = 100 * exp((V + 25) / 5) / (1 + exp((V + 25) / 5))
  tau_ydv = 1 / (alpha_ydv + beta_ydv)
  ydv_ss = alpha_ydv / (alpha_ydv + beta_ydv)
  d(ydv)/dtime = (ydv_ss - ydv) / tau_ydv
Component sarcolemmal_calcium_pump
  values: K_mpCa = 0.0005 millimolar, I_pCa = 1.15 microA per microF
  i_p_Ca = I_pCa * Cai / (K_mpCa + Cai)
Component sodium_background_current
  values: g_Nab = 0.004 milliS per microF
  i_Na_b = g_Nab * (V - E_Na)
Component calcium_background_current
  values: g_Cab = 0.003016 milliS per microF
  E_Ca = R * T / (2 * F) * ln(Cao / Cai)
  i_Ca_b = g_Cab * (V - E_Ca)
Component sodium_potassium_pump
  values: I_NaK = 2.25 microA per microF, K_mNai = 10 millimolar, K_mKo = 1.5 millimolar
  sigma = 1 / 7 * (exp(Nao / 67.3) - 1)
  f_NaK = 1 / (1 + 0.1245 * exp((-0.1) * V * F / (R * T)) + 0.0365 * sigma * exp((-V) * F / (R * T)))
  i_NaK = I_NaK * f_NaK * 1 / (1 + (K_mNai / Nai)^2) * Ko / (Ko + K_mKo)
Component non_specific_calcium_activated_current
  values: K_m_ns_Ca = 0.0012 millimolar
  P_ns_Ca = 0 * 1.75e-07
  I_ns_Na = P_ns_Ca * 1^2 * V * F^2 / (R * T) * (gamma_Nai * Nai * exp(1 * V * F / (R * T)) - gamma_Nao * Nao) / (exp(1 * V * F / (R * T)) - 1)
  I_ns_K = P_ns_Ca * 1^2 * V * F^2 / (R * T) * (gamma_Ki * Ki * exp(1 * V * F / (R * T)) - gamma_Ko * Ko) / (exp(1 * V * F / (R * T)) - 1)
  i_ns_Na = I_ns_Na * 1 / (1 + (K_m_ns_Ca / Cai)^3)
  i_ns_K = I_ns_K * 1 / (1 + (K_m_ns_Ca / Cai)^3)
  i_ns_Ca = i_ns_Na + i_ns_K
Component Na_Ca_exchanger
  values: c1 = 0.00025 microA per microF, c2 = 0.0001 millimolar, gamma = 0.15
  i_NaCa = c1 * exp((gamma - 1) * V * F / (R * T)) * (exp(V * F / (R * T)) * Nai^3 * Cao - Nao^3 * Cai) / (1 + c2 * exp((gamma - 1) * V * F / (R * T)) * (exp(V * F / (R * T)) * Nai^3 * Cao + Nao^3 * Cai))
Component calcium_dynamics
  values: G_rel_max = 60000 per second, G_rel_overload = 4000 per second, tau_tr = 0.18 second, K_mrel = 0.0008 millimolar, delta_Ca_ith = 0.00018 millimolar, CSQN_max = 10 millimolar, K_mCSQN = 0.8 millimolar, K_mup = 0.00092 millimolar, I_up = 8.75 millimolar per second, Ca_NSR_max = 15 millimolar, Cai = 6e-05 millimolar, Cao = 1.8 millimolar, Ca_JSR = 1.8 millimolar, Ca_NSR = 1.8 millimolar, K_mTn = 0.0005 millimolar, K_mCMDN = 0.00238 millimolar, Tn_max = 0.07 millimolar, CMDN_max = 0.05 millimolar, APtrack = 0, APtrack2 = 0, APtrack3 = 0, Cainfluxtrack = 0, OVRLDtrack = 0, OVRLDtrack2 = 0, OVRLDtrack3 = 0, CSQNthresh = 0.7 millimolar, Logicthresh = 0.98
  V_JSR = 0.0048 / 0.68 * V_myo
  V_NSR = 0.0552 / 0.68 * V_myo
  d(APtrack)/dtime = {100000 * (1 - APtrack) - 500 * APtrack if dVdt > 150000; otherwise (-500) * APtrack}
  d(APtrack2)/dtime = {100000 * (1 - APtrack2) - 500 * APtrack2 if APtrack < 0.2 and APtrack > 0.18; otherwise (-500) * APtrack2}
  d(APtrack3)/dtime = {100000 * (1 - APtrack3) - 500 * APtrack3 if APtrack < 0.2 and APtrack > 0.18; otherwise (-10) * APtrack3}
  d(Cainfluxtrack)/dtime = {(-A_cap) * (i_CaCa + i_Ca_T - i_NaCa + i_p_Ca + i_Ca_b) / (2 * V_myo * F) if APtrack > 0.2; 0 if APtrack2 > 0.01 and APtrack <= 0.2; otherwise (-500) * Cainfluxtrack}
  d(OVRLDtrack)/dtime = {50000 * (1 - OVRLDtrack) if 1 / (1 + K_mCSQN / Ca_NSR) > CSQNthresh and OVRLDtrack3 < 0.37 and APtrack3 < 0.37; otherwise (-500) * OVRLDtrack}
  d(OVRLDtrack2)/dtime = {50000 * (1 - OVRLDtrack2) if OVRLDtrack > Logicthresh and OVRLDtrack2 < Logicthresh; otherwise (-500) * OVRLDtrack2}
  d(OVRLDtrack3)/dtime = {50000 * (1 - OVRLDtrack3) if OVRLDtrack > Logicthresh and OVRLDtrack3 < Logicthresh; otherwise (-10) * OVRLDtrack3}
  G_rel = {G_rel_max * (Cainfluxtrack - delta_Ca_ith) / (K_mrel + Cainfluxtrack - delta_Ca_ith) * (1 - APtrack2) * APtrack2 if Cainfluxtrack > delta_Ca_ith; G_rel_overload * (1 - OVRLDtrack2) * OVRLDtrack2 if Cainfluxtrack <= delta_Ca_ith and OVRLDtrack2 > 0; otherwise 0}
  i_rel = G_rel * (Ca_JSR - Cai)
  i_up = I_up * Cai / (Cai + K_mup)
  K_leak = I_up / Ca_NSR_max
  i_leak = K_leak * Ca_NSR
  i_tr = (Ca_NSR - Ca_JSR) / tau_tr
  d(Ca_JSR)/dtime = 1 / (1 + CSQN_max * K_mCSQN / (K_mCSQN + Ca_JSR)^2) * (i_tr - i_rel)
  d(Ca_NSR)/dtime = (-i_tr) * V_JSR / V_NSR - i_leak + i_up
  d(Cai)/dtime = 1 / (1 + CMDN_max * K_mCMDN / (K_mCMDN + Cai)^2 + Tn_max * K_mTn / (K_mTn + Cai)^2) * ((-A_cap) * (i_CaCa + i_Ca_T - 2 * i_NaCa + i_p_Ca + i_Ca_b) / (2 * V_myo * F) + i_rel * V_JSR / V_myo + (i_leak - i_up) * V_NSR / V_myo)
Component ionic_concentrations
  values: Nai = 9 millimolar, Nao = 132 millimolar, Ki = 141.2 millimolar, Ko = 4.5 millimolar, A_cap = 1.434e-07 mm2, preplength = 0.001 mm, radius = 0.00011 mm
  volume = pi * preplength * radius^2
  V_myo = 0.68 * volume
  d(Nai)/dtime = (-(i_Na + i_CaNa + i_Na_b + i_ns_Na + i_NaCa * 3 + i_NaK * 3)) * A_cap / (V_myo * F)
  d(Ki)/dtime = (-(i_CaK + i_Kr + i_Ks + i_K1 + i_Kp + i_K_Na + i_K_ATP + i_to + i_ns_K + (-i_NaK) * 2)) * A_cap / (V_myo * F)